Glycine biosynthesis in Nitrosospira multiformis (strain ATCC 25196 / NCIMB 11849 / C 71)

Class: Amino-acid biosynthesis

Sub-pathway: glycine from L-serine
Step 1 of 1: Serine hydroxymethyltransferase, gene glyA (Nmul_A0004), UniProt Q2YD58, EC 2.1.2.1
  (6R)-5,10-methylene-5,6,7,8-tetrahydrofolate + glycine + H2O = (6S)-5,6,7,8-tetrahydrofolate + L-serine [RHEA:15481]
  Cofactors: pyridoxal 5'-phosphate
  Location: Cytoplasm
  Evidence for the pathway: by sequence model
